Organism: Gallus gallus
Source: miRTarBase
Content: experimentally tested microRNA to target interactions; genes are those of the organism named

Repressed targets with strong evidence (1):
- TNNT2 (troponin T2, cardiac type): Luciferase reporter assay, Western blotting, qRT-PCR (site ACCACCCCTCCGTCGTCTCGGGACC); PMID 31479920

microRNA: gga-miR-1594
